IMP biosynthesis via de novo pathway in Rhodospirillum centenum (strain ATCC 51521 / SW)

Class: Purine metabolism

Sub-pathway: 5-amino-1-(5-phospho-D-ribosyl)imidazole-4-carboxamide from 5-amino-1-(5-phospho-D-ribosyl)imidazole-4-carboxylate
Step 1 of 2: Phosphoribosylaminoimidazole-succinocarboxamide synthase, gene purC (RC1_3360), UniProt B6IWP6, EC 6.3.2.6
  5-amino-1-(5-phospho-D-ribosyl)imidazole-4-carboxylate + L-aspartate + ATP = (2S)-2-[5-amino-1-(5-phospho-beta-D-ribosyl)imidazole-4-carboxamido]succinate + ADP + phosphate + 2 H(+) [RHEA:22628]
  Evidence for the pathway: by sequence model
